Peroxides
organism not stated, Comparative Toxicogenomics Database, MeSH D010545

Interactions in context:
- Peroxides promotes the reaction [PRKRA results in increased activity of EIF2AK2 protein] (PMID 25554729)
- Resveratrol inhibits the reaction [VEGFA protein results in increased abundance of Peroxides] (PMID 14573751)
- VEGFA protein results in increased abundance of Peroxides (PMID 14573751)
